Organism: Homo sapiens

Regulation collected from pathway and interaction resources:
- AR (Androgen receptor) regulates transcription of [this gene product] [HTRIdb; PMID 20610535]
- Binding partners, no direction known: ATXN1 [HPRD, IntAct, Lit-BM-17, SPIKE; PMID 16713569, 23275563, 32814053]; BAG6 [HPRD, SPIKE; PMID 15231748, 16713569]; BCCIP [HINT, HPRD, Lit-BM-17, SPIKE; PMID 26496610, 33961781, 37018411, 15231748, 16713569]; COL4A2 [HPRD, SPIKE; PMID 15231748, 16713569]; EGLN2 [HPRD, SPIKE; PMID 15231748, 16713569]; HDLBP [HINT, HPRD, SPIKE; PMID 33961781, 15231748, 16713569]; HTRA1 [HPRD, SPIKE; PMID 15231748, 16713569]; KEAP1 [HPRD, SPIKE; PMID 15231748, 16713569]; NR2F2 [HPRD, SPIKE; PMID 15231748, 16713569]; PSG3 [HPRD, SPIKE; PMID 15231748, 16713569]; RNF14 [HPRD, SPIKE; PMID 15231748, 16713569]; SPINT1 [HPRD, SPIKE; PMID 15231748, 16713569]; TBX4 [HPRD, SPIKE; PMID 15231748, 16713569]; ZFYVE9 [HPRD, SPIKE; PMID 15231748, 16713569]

Intercellular roles and location: intracellular

Target: TENT5A
Identifier: Q96IP4
Protein name: Terminal nucleotidyltransferase 5A